L-valine biosynthesis in Enterobacter sp. (strain 638)

Class: Amino-acid biosynthesis

Sub-pathway: L-valine from pyruvate
Step 2 of 4: Ketol-acid reductoisomerase (NADP(+)), gene ilvC (Ent638_4009), UniProt A4WG34, EC 1.1.1.86
  (2R)-2,3-dihydroxy-3-methylbutanoate + NADP(+) = (2S)-2-acetolactate + NADPH + H(+) [RHEA:22068]
  (2R,3R)-2,3-dihydroxy-3-methylpentanoate + NADP(+) = (S)-2-ethyl-2-hydroxy-3-oxobutanoate + NADPH + H(+) [RHEA:13493]
  Cofactors: Mg(2+)
  Function: Involved in the biosynthesis of branched-chain amino acids (BCAA). Catalyzes an alkyl-migration followed by a ketol-acid reduction of (S)-2-acetolactate (S2AL) to yield (R)-2,3-dihydroxy-isovalerate. In the isomerase reaction, S2AL is rearranged via a Mg-dependent methyl migration to produce 3-hydroxy-3-methyl-2-ketobutyrate (HMKB). In the reductase reaction, this 2-ketoacid undergoes a metal-dependent reduction by NADPH to yield (R)-2,3-dihydroxy-isovalerate.
  Evidence for the pathway: by sequence model
Step 3 of 4: Dihydroxy-acid dehydratase, gene ilvD (Ent638_4012), UniProt A4WG37, EC 4.2.1.9
  (2R)-2,3-dihydroxy-3-methylbutanoate => 3-methyl-2-oxobutanoate + H2O [RHEA:24809]
  (2R,3R)-2,3-dihydroxy-3-methylpentanoate => (S)-3-methyl-2-oxopentanoate + H2O [RHEA:27694]
  Cofactors: [2Fe-2S] cluster, Mg(2+)
  Function: Functions in the biosynthesis of branched-chain amino acids. Catalyzes the dehydration of (2R,3R)-2,3-dihydroxy-3-methylpentanoate (2,3-dihydroxy-3-methylvalerate) into 2-oxo-3-methylpentanoate (2-oxo-3-methylvalerate) and of (2R)-2,3-dihydroxy-3-methylbutanoate (2,3-dihydroxyisovalerate) into 2-oxo-3-methylbutanoate (2-oxoisovalerate), the penultimate precursor to L-isoleucine and L-valine, respectively.
  Evidence for the pathway: by sequence model
